MNXR207138: reaction in the MetaNetX namespace

Reaction: 7 S-adenosyl-L-homocysteine (MNXM1102167) + CO2 (MNXM13) + 6 Activated Methyl Group (MNXM1563655) = 7 S-adenosyl-L-methionine (MNXM1363767) + 2 H2O (WATER)
Not balanced or not checked.
Compounds:
- S-adenosyl-L-homocysteine (MNXM1102167; chebi:57856), C14H20N6O5S, charge 0, SMILES NC1=NC=NC2=C1N=CN2[C@@H]1O[C@H](CSCC[C@H]([NH3+])C(=O)[O-])[C@@H](O)[C@H]1O
- CO2 (MNXM13; chebi:16526), CO2, charge 0, SMILES O=C=O
- Activated Methyl Group (MNXM1563655; vmhM:HC01797), CH3*, charge 0, SMILES [*]C
- S-adenosyl-L-methionine (MNXM1363767; chebi:59789), C15H23N6O5S, charge 1, SMILES C[S+](CC[C@H]([NH3+])C(=O)[O-])C[C@H]1O[C@@H](N2C=NC3=C2N=CN=C3N)[C@H](O)[C@@H]1O
- H2O (WATER; mnx:WATER), H2O, charge 0, SMILES [H]O[H]

The same reaction in each source database:
- VMH r0800: 2 Water + 7 S-Adenosyl-L-methionine => 7 h + 7 S-Adenosyl-L-homocysteine + Carbon dioxide + 6 Activated Methyl Group
